Organism: Homo sapiens

Ligands in cell-cell communication lists:
SELPLG (P-selectin glycoprotein ligand 1): listed by CellChatDB (via LIANA), CellChatDB v2, CellPhoneDB v5, CellTalkDB, Cellinker (via LIANA), ConnectomeDB2025, Guide to Pharmacology (via LIANA), HPMR (via LIANA), ICELLNET v2, LIANA consensus, LRdb, NicheNet v1, NicheNet v2, OmniPath ligrecextra, Ramilowski 2015, connectomeDB2020, iTALK; SELPLG signalling; cell-cell contact; Signaling by Selectin; ligand-receptor; Cell adhesion; plasma membrane ligand; literature supported; stimulation; PMID 19118202, 9829984, 12393589, 9128259, 9129046, 10713099, 17064811, 22996336, 26627825, 11081633, 23994464, 17145710
CD34 (Hematopoietic progenitor cell antigen CD34): listed by Baccin 2019 (via LIANA), CellChatDB (via LIANA), CellChatDB v2, CellPhoneDB v5, CellTalkDB, Cellinker (via LIANA), ConnectomeDB2025, ICELLNET v2, LIANA consensus, LRdb, NicheNet v2, OmniPath ligrecextra, Ramilowski 2015, connectomeDB2020, iTALK; CD34 signalling; cell-cell contact; ligand-receptor; Cell adhesion; plasma membrane ligand; putative; PMID 18606703, 29296932
CD24 (Signal transducer CD24): listed by CellPhoneDB (via LIANA), CellPhoneDB v5, CellTalkDB, Cellinker (via LIANA), ConnectomeDB2025, ICELLNET v2, LIANA consensus, LRdb, NicheNet v1, NicheNet v2, OmniPath ligrecextra, Ramilowski 2015, connectomeDB2020, iTALK; ligand-receptor; Cell adhesion; plasma membrane ligand; literature supported; stimulation; PMID 9129046, 20351695, 9048906
SERPING1 (Plasma protease C1 inhibitor): listed by Baccin 2019 (via LIANA), CellTalkDB, Cellinker (via LIANA), ConnectomeDB2025, ICELLNET v2, LIANA consensus, LRdb, NicheNet v1, NicheNet v2, OmniPath ligrecextra, Ramilowski 2015, connectomeDB2020, iTALK; Cell adhesion; secreted ligand; literature supported; predicted; PMID 14568956
VCAN (Versican core protein): listed by Baccin 2019 (via LIANA), CellTalkDB, Cellinker (via LIANA), ConnectomeDB2025, ICELLNET v2, LIANA consensus, LRdb, NicheNet v2, OmniPath ligrecextra, Ramilowski 2015, connectomeDB2020, iTALK; ECM interaction; secreted ligand; literature supported; PMID 10950950
VWF (von Willebrand factor): listed by Baccin 2019 (via LIANA), CellTalkDB, ConnectomeDB2025, LIANA consensus, LRdb, OmniPath ligrecextra, Ramilowski 2015, iTALK; putative; PMID 16418330
PODXL2 (Podocalyxin-like protein 2): listed by CellPhoneDB v5, ConnectomeDB2025, ICELLNET v2; Signaling by Podocalyxin-like protein; ligand-receptor; Cell adhesion; PMID 18606703
GP1BA (Platelet glycoprotein Ib alpha chain): listed by Cellinker (via LIANA), NicheNet v2
GP5 (Platelet glycoprotein V): listed by Cellinker (via LIANA), NicheNet v2
COL18A1 (Collagen alpha-1(XVIII) chain): listed by NicheNet v1; predicted
GP1BB (Platelet glycoprotein Ib beta chain): listed by Cellinker (via LIANA)
GP9 (Platelet glycoprotein IX): listed by Cellinker (via LIANA)

Receptor: SELP
Protein name: P-selectin